Organism: Homo sapiens

Regulation collected from pathway and interaction resources:
- SRC (Proto-oncogene tyrosine-protein kinase Src) activates [this gene product] [HPRD, KEGG, Kinexus, NCI-PID, PhosphoSite, REACH, RLIMS-P, SIGNOR, SPIKE, Sparser, Wang, iPTMnet, phosphoELM; PMID 15337529, 11927579, 14715667, 14970215, 15541367, 15961393, 17570831, 16982614, 17658731, 19366211, 24211614, 26876198, 27203386, 10319993, 15191537, 18550549, 19138410, 19632318, 20082316, 22689788, 23329791, 23329794, 27433023, 28637715, 29422059, 29452094, 30048755, 30195712, 33932405, 15851033]
- [this gene product] ([this gene product]) activates [this gene product] [HINT, HPRD, HPRD-phos, InnateDB, Kinexus, NetPath, PhosphoSite, SIGNOR, dbPTM, iPTMnet, phosphoELM; PMID 11078718, 11839738, 12097319, 12721299, 17603046, 18285462, 19920073, 21418524, 17322306, 18669648, 18691976, 19651622, 20068231, 20166139, 11352632, 9305920, 15302935, 15314172, 11335711, 17956904, 24236208, 28237688, 15731106, 19366211, 18088087, 19369195]
- PDPK1 (3-phosphoinositide-dependent protein kinase 1) activates [this gene product] [HPRD, HPRD-phos, Lit-BM-17, PhosphoPoint, PhosphoSite, REACH, Reactome, SIGNOR, Wang, iPTMnet, phosphoELM; PMID 11381116, 18669648, 19664995, 20058876, 9748166, 11781095, 15302935, 11839738, 14581488, 15024053, 15133032, 15811957, 15949469, 16505477, 17570831, 17965192, 19632318, 20501830, 21310943, 25472878, 25755284, 28784722, 31511386, 19146951]
- FYN (Tyrosine-protein kinase Fyn) activates [this gene product] [HINT, HPRD, IntAct, Kinexus, Lit-BM-17, NCI-PID, REACH, SIGNOR, SPIKE, Sparser, Wang, iPTMnet; PMID 10383400, 12721299, 8621384, 25241761, 11927579, 10319993, 21801747, 26157004, 28259175, 31031625, 32565338, 33995031, 17145710]
- LCK (Tyrosine-protein kinase Lck) activates [this gene product] [HPRD, HPRD-phos, Kinexus, NCI-PID, PhosphoPoint, PhosphoSite, REACH, RLIMS-P, SIGNOR, iPTMnet, phosphoELM; PMID 11381116, 16497976, 17016520, 17389395, 18691976, 15133032, 15302935, 15541367, 19144319, 10319993, 29452094]
- LYN (Tyrosine-protein kinase Lyn) activates (majority of sources) or inhibits [this gene product] [HPRD, NCI-PID, PhosphoPoint, PhosphoSite, SIGNOR, Sparser, Wang, iPTMnet, phosphoELM; PMID 10945993, 7575560, 15302935, 15774464, 96421649, 10319993, 11812791, 30917487, 9692543]
- ABL1 (Tyrosine-protein kinase ABL1) activates [this gene product] [REACH, RLIMS-P, SIGNOR, SPIKE, Sparser, iPTMnet; PMID 17126298, 18923184, 22761618, 28637715, 19737086, 20841568, 9109492, 16631755]
- PRKCZ (Protein kinase C zeta type) acts on [this gene product] [HPRD, HPRD-phos, PhosphoPoint, PhosphoSite, Reactome, iPTMnet, phosphoELM; PMID 11381116, 15302935, 18452278, 18669648, 18691976, 20058876, 20068231, 12162751]
- PDK1 ([Pyruvate dehydrogenase (acetyl-transferring)] kinase isozyme 1, mitochondrial) acts on [this gene product] [HPRD, Kinexus, PhosphoSite, Sparser, phosphoELM; PMID 11350745, 11381116, 15302935, 18669648, 9748166, 15080886]
- EGFR (Epidermal growth factor receptor) acts on [this gene product] [HPRD, NetPath, REACH, RLIMS-P, Sparser, iPTMnet; PMID 2984676, 2987962, 17956904]
- IRS1 (Insulin receptor substrate 1) activates [this gene product] [BioGRID, HPRD, Wang; PMID 15516986, 12031982, 15364919]
- PTPN1 (Tyrosine-protein phosphatase non-receptor type 1) inhibits [this gene product] [Kinexus, SIGNOR; PMID 15133032, 17570831, 11350745]
- FER (Tyrosine-protein kinase Fer) activates [this gene product] [PhosphoSite, SIGNOR; PMID 17117922, 33411917]
- HCK (Tyrosine-protein kinase HCK) acts on [this gene product] [NCI-PID, RLIMS-P, iPTMnet; PMID 10319993, 20190138]
- HSPB1 (Heat shock protein beta-1) inhibits [this gene product] [BioGRID, SPIKE; PMID 15731106, 17616692]
- SYK (Tyrosine-protein kinase SYK) activates [this gene product] [REACH, Sparser, Wang; PMID 22265677, 29352133]
- AKT1 (RAC-alpha serine/threonine-protein kinase) activates [this gene product] [InnateDB, PhosphoNetworks, Wang; PMID 11410591]
- AKT3 (RAC-gamma serine/threonine-protein kinase) acts on [this gene product] [HPRD, PhosphoPoint; PMID 12162751]
- GRK2 (G protein-coupled receptor kinase 2) acts on [this gene product] [HPRD, PhosphoPoint; PMID 11042191]
- MAP2K4 (Dual specificity mitogen-activated protein kinase kinase 4) activates [this gene product] [NCI-PID, NetPath, SPIKE, Wang; PMID 11335711]
- PIK3CA (Phosphatidylinositol 4,5-bisphosphate 3-kinase catalytic subunit alpha isoform) activates [this gene product] [HPRD, KEGG-MEDICUS, Wang; PMID 11676480]
- PIK3CB (Phosphatidylinositol 4,5-bisphosphate 3-kinase catalytic subunit beta isoform) activates [this gene product] [HPRD, KEGG-MEDICUS; PMID 11676480]
- PLCB1 (1-phosphatidylinositol 4,5-bisphosphate phosphodiesterase beta-1) activates [this gene product] [HPRD, Wang; PMID 11278470]
- PPM1A (Protein phosphatase 1A) acts on [this gene product] [DEPOD, HPRD, HPRD-phos; PMID 11959144]
- PPP1CA (Serine/threonine-protein phosphatase PP1-alpha catalytic subunit) acts on [this gene product] [DEPOD, HPRD, HPRD-phos; PMID 11959144]
- PPP1CB (Serine/threonine-protein phosphatase PP1-beta catalytic subunit) acts on [this gene product] [DEPOD; PMID 11959144]
- PPP1CC (Serine/threonine-protein phosphatase PP1-gamma catalytic subunit) acts on [this gene product] [DEPOD; PMID 11959144]
- PPP2CA (Serine/threonine-protein phosphatase 2A catalytic subunit alpha isoform) inhibits [this gene product] [DEPOD, HPRD, HPRD-phos, SIGNOR, Wang; PMID 11959144]
- PPP2CB (Serine/threonine-protein phosphatase 2A catalytic subunit beta isoform) inhibits [this gene product] [DEPOD, SIGNOR; PMID 11959144]
- PTPRC (Receptor-type tyrosine-protein phosphatase C) inhibits [this gene product] [SIGNOR; PMID 11124968]
- PTPRG (Receptor-type tyrosine-protein phosphatase gamma) activates [this gene product] [SIGNOR; PMID 25624455]
- RAC1 (Ras-related C3 botulinum toxin substrate 1) activates [this gene product] [HPRD, Wang; PMID 19356729]
- YES1 (Tyrosine-protein kinase Yes) acts on [this gene product] [NCI-PID, iPTMnet; PMID 10319993]
- Signalling regulators without a cited paper, each activates [this gene product]: BMPR1A, CAMK2A, CAMK2D, CLK3, DDR2, EIF2AK2, GRK6, HIPK1, LIMK2, MAP2K1, MAP2K6, MAP3K7, NTRK3, PIK3R4, RIPK2, RPS6KA5, SRPK2, STK25, STK38L, TRIB3, TYRO3, WNK1 [PhosphoNetworks, Wang]; CDKL5, EPHB3, MAPK10, NEK2, PDGFB, PDGFD, PIK3R1, PLCB2, PLCB3, PLCB4, PLCG2, RHOA, SHH, TP63 [Wang]; NCOA1 [KEGG]; PDGFRB [Wang, iPTMnet]; PIK3CD [KEGG-MEDICUS]; PLCG1 [KEGG, Wang]
- Signalling regulators without a cited paper, each inhibits [this gene product]: CAPN1, CAPN2 [Wang]
- AR (Androgen receptor) induces transcription of [this gene product] [DoRothEA-A, HTRI, HTRIdb, IntAct, TFactS, DoRothEA confidence A; PMID 17178875, 17553165]
- MYC (Myc proto-oncogene protein) regulates transcription of [this gene product] [HTRIdb; PMID 18414489]
- hsa-miR-181a-5p targets the mRNA of [this gene product] [miRTarBase, ncRDeathDB; PMID 24183997, 25174404, 22847611]
- hsa-miR-26a-5p targets the mRNA of [this gene product] [miRTarBase; PMID 23525216, 31907356]
- hsa-miR-181a-2-3p targets the mRNA of [this gene product] [ncRDeathDB; PMID 22847611]
- hsa-miR-181c targets the mRNA of [this gene product] [miRTarBase; PMID 26629004]
- hsa-miR-213;hsa-miR-181a* targets the mRNA of [this gene product] [ncRDeathDB; PMID 22847611]
- hsa-miR-224-5p targets the mRNA of [this gene product] [ncRDeathDB; PMID 25017423]
- hsa-miR-26b-5p targets the mRNA of [this gene product] [miRTarBase; PMID 31907356]
- Small molecules without a cited paper, each acts on [this gene product]: 9829523 [CancerDrugsDB]
- Phosphorylation at Tyr52 by LYN [HPRD, KEA, PhosphoSite, SIGNOR, Sparser, phosphoELM; PMID 10945993, 15302935, 15774464, 7575560, 30917487, 9692543]
- Phosphorylation at Tyr64 by LYN [HPRD, KEA, PhosphoSite, phosphoELM; PMID 10945993, 15302935, 7575560]; SRC [KEA, REACH; PMID 11927579, 15191537, 28637715]
- Phosphorylation at Thr141 by [this gene product] [PhosphoSite, RLIMS-P, SIGNOR; PMID 19366211]
- Phosphorylation at Tyr155 by LYN [HPRD, KEA, PhosphoSite, phosphoELM; PMID 10945993, 15302935, 15774464, 7575560]; ABL1 [REACH, SIGNOR; PMID 28637715]
- Phosphorylation at Tyr187 by LYN [HPRD, KEA, PhosphoSite, phosphoELM; PMID 10945993, 15302935, 7575560, 96421649]; FYN [KEA; PMID 11927579]
- Phosphorylation at Thr218 by [this gene product] [PhosphoNetworks, PhosphoSite, SIGNOR; PMID 19366211]
- Phosphorylation at Thr295 by [this gene product] [HPRD, PhosphoSite, RLIMS-P, SIGNOR; PMID 19366211]
- Phosphorylation at Ser299 by [this gene product] [HPRD, PhosphoNetworks, PhosphoSite, SIGNOR, phosphoELM; PMID 17603046]
- Phosphorylation at Ser302 by [this gene product] [HPRD, PhosphoNetworks, PhosphoSite, SIGNOR, phosphoELM; PMID 19366211]
- Phosphorylation at Ser304 by [this gene product] [HPRD, PhosphoSite, SIGNOR, phosphoELM; PMID 19366211]
- Dephosphorylation at Tyr313 by PTPRG [SIGNOR; PMID 25624455]
- Phosphorylation at Tyr313 by SRC [HPRD, NCI-PID, PhosphoSite, REACH, RLIMS-P, Sparser, phosphoELM; PMID 10319993, 18550549, 19138410, 19366211, 19632318, 20082316, 22689788, 23329791, 23329794, 26876198, 27203386, 27433023, 29422059, 29452094, 30048755, 30195712, 33932405]; LCK [HPRD, KEA, NCI-PID, PhosphoSite, REACH, RLIMS-P, SIGNOR, phosphoELM; PMID 11381116, 16497976, 17016520, 17389395, 18691976, 15133032, 15302935, 10319993, 29452094]; FYN [NCI-PID, REACH, SIGNOR, Sparser; PMID 10319993, 21801747, 26157004, 28259175, 31031625, 32565338, 33995031]; PTPRG [SIGNOR; PMID 25624455]; PTPN1 [KEA; PMID 15133032]
- Phosphorylation at Tyr334 by LCK [HPRD, KEA, PhosphoSite, SIGNOR, phosphoELM; PMID 11381116, 18691976, 15541367]; SRC [HPRD, PhosphoSite, REACH, RLIMS-P, SIGNOR, phosphoELM; PMID 17658731, 18550549]
- Phosphorylation at Tyr374 by FER [PhosphoSite, SIGNOR; PMID 33411917]
- Phosphorylation at Ser503 by [this gene product] [HPRD, PhosphoSite, SIGNOR; PMID 19366211]
- Dephosphorylation at Thr507 by PPP2CB [DEPOD, SIGNOR; PMID 11959144]; PPP2CA [DEPOD, HPRD, SIGNOR; PMID 11959144]; PPP1CA [DEPOD, HPRD; PMID 11959144]; PPM1A [DEPOD, HPRD; PMID 11959144]; PPP1CB [DEPOD; PMID 11959144]; PPP1CC [DEPOD; PMID 11959144]
- Phosphorylation at Thr507 by PDPK1 [HPRD, KEA, PhosphoSite, REACH, Reactome, SIGNOR, phosphoELM; PMID 11381116, 18669648, 19664995, 20058876, 9748166, 15302935, 19146951]; PDK1 [HPRD, KEA, PhosphoSite, Sparser, phosphoELM; PMID 15302935, 18669648, 9748166, 15080886]; [this gene product] [RLIMS-P, Reactome, SIGNOR; PMID 18550549, 19366211]; PPP2CB [SIGNOR; PMID 11959144]; PPP2CA [SIGNOR; PMID 11959144]
- Phosphorylation at Tyr514 by LCK [HPRD, KEA, PhosphoSite, SIGNOR; PMID 11381116]
- Phosphorylation at Tyr567 by LYN [HPRD, KEA, PhosphoSite, SIGNOR; PMID 10945993, 7575560, 11812791]; SRC [KEA, REACH; PMID 17570831, 15191537]; PTPN1 [KEA; PMID 17570831]
- Dephosphorylation at Ser645 by PPP2CB [DEPOD, SIGNOR; PMID 11959144]; PPP2CA [DEPOD, HPRD, SIGNOR; PMID 11959144]; PPP1CA [DEPOD, HPRD; PMID 11959144]; PPM1A [DEPOD, HPRD; PMID 11959144]; PPP1CB [DEPOD; PMID 11959144]; PPP1CC [DEPOD; PMID 11959144]
- Phosphorylation at Ser645 by [this gene product] [HPRD, KEA, PhosphoNetworks, PhosphoSite, RLIMS-P, Reactome, SIGNOR, phosphoELM; PMID 17322306, 18669648, 18691976, 19651622, 20068231, 20166139, 15302935, 15314172, 9305920, 10085132, 15731106, 15886222]; PPP2CB [SIGNOR; PMID 11959144]; PPP2CA [SIGNOR; PMID 11959144]
- Dephosphorylation at Ser664 by PPP2CB [DEPOD, SIGNOR; PMID 11959144]; PPP2CA [DEPOD, HPRD, SIGNOR; PMID 11959144]; PPP1CA [DEPOD, HPRD; PMID 11959144]; PPM1A [DEPOD, HPRD; PMID 11959144]; PPP1CB [DEPOD; PMID 11959144]; PPP1CC [DEPOD; PMID 11959144]
- Phosphorylation at Ser664 by PRKCZ [HPRD, KEA, PhosphoSite, Reactome, phosphoELM; PMID 11381116, 15302935, 18452278, 18669648, 18691976, 20058876, 20068231, 12162751]; PPP2CB [SIGNOR; PMID 11959144]; PPP2CA [SIGNOR; PMID 11959144]
- Binding partners, no direction known: GAP43 [HPRD, IntAct; PMID 9139733]; MTOR [HINT, InnateDB; PMID 10698949, 15952059]; NOTCH1 [Cui2007, Wang]; SP1 [BioGRID, NetPath, SPIKE; PMID 22496486, 19169273]; TNFRSF1A [HINT, InnateDB; PMID 11078718, 15115707]

Intercellular roles and location: extracellular, intracellular, plasma membrane, receptor
NetPath pathways: Advanced glycation end-products (AGE/RAGE); Alpha6 Beta4 Integrin; B cell receptor (BCR); Brain-derived neurotrophic factor (BDNF); Corticotropin-releasing hormone (CRH); Epidermal growth factor receptor (EGFR); Fibroblast growth factor-1 (FGF1); Gastrin; Ghrelin; Interleukin-4 (IL-4); Interleukin-5 (IL-5); Interleukin-6 (IL-6); Leptin; Oncostatin-M (OSM); Prolactin; T Cell Receptor (TCR); Tumor necrosis factor (TNF) alpha; Wnt
SignaLink pathways: Innate immune pathways; JAK/STAT; T-cell receptor

Target: PRKCD
Identifier: Q05655
Protein name: Protein kinase C delta type